Organism: Escherichia coli K-12 MG1655
General function: protein maturation

Gene Ontology:
Function: preprotein binding; protein maturation

Protein: Hydrogenase-2 operon protein HybE (hybE, b2992, UniProt P0AAN1)